Organism: Pseudomonas aeruginosa PAO1
Source: PAMDB

Reactions of these enzymes among the pathway's metabolites:
1. fructose 1,6-bisphosphate <=> glycerone phosphate + D-glyceraldehyde 3-phosphate; enzyme: fructose-1,6-bisphosphate aldolase Fructose-1,6-bisphosphate triosephosphate-lyase (fda), probable aldolase 4-hydroxy-2-oxoglutarate aldolase; 2-keto-3-deoxy-6-phosphogluconate aldolase (PA3131), probable aldolase (PA3430), probable aldolase (PA2843)

Proteins:
Fructose-1,6-bisphosphatase class 1 (fbp, PA5110); Phosphoglucomutase (pgm, PA5131); fructose-1,6-bisphosphate aldolase Fructose-1,6-bisphosphate triosephosphate-lyase (fda, PA0555); Enolase (eno, PA3635); Phosphoglycerate kinase (pgk, PA0552); Glucose-6-phosphate isomerase (pgi, PA4732); Phosphoenolpyruvate synthase (ppsA, PA1770); Triosephosphate isomerase (tpiA, PA4748); Phosphoenolpyruvate carboxykinase [ATP] (pckA, PA5192); Glyceraldehyde-3-phosphate dehydrogenase A (gapA, PA3195); probable aldolase 4-hydroxy-2-oxoglutarate aldolase; 2-keto-3-deoxy-6-phosphogluconate aldolase (PA3131); probable L-malate dehydrogenase; NADPH-dependent delta1-piperideine-2-carboxylate/delta1-pyrroline-2-carboxylate reductase (dpkA, PA1252); probable glyceraldehyde-3-phosphate dehydrogenase triosephosphate dehydrogenase (PA2323); probable aldolase (PA3430); probable aldolase (PA2843); probable aldolase (PA0224); probable glyceraldehyde-3-phosphate dehydrogenase (PA3001)

Metabolites:
Hydrogen ion; AMP; ADP; ATP; Water; NADH; NADPH; NAD+; NADP+; phosphate; Carbon dioxide; pyruvate; oxaloacetate; (S)-malate; phosphoenolpyruvate; glycerone phosphate; 3-phospho-D-glycerate; D-glyceraldehyde 3-phosphate; 1,3-bisphospho-D-glycerate; 2-phospho-D-glycerate; β-D-glucose 6-phosphate; β-D-fructofuranose 6-phosphate; fructose 1,6-bisphosphate

Pathway: gluconeogenesis I (GLUCONEO-PWY)